Organism: Homo sapiens

Regulation collected from pathway and interaction resources:
- ATM (Serine-protein kinase ATM) acts on [this gene product] [PhosphoSite, REACH, Sparser; PMID 22529335, 26663487]
- Phosphorylation at Ser149 by ATM [PhosphoSite, REACH, Sparser; PMID 26663487]
- Phosphorylation at Thr193 by AKT1 [PhosphoSite]
- Binding partners, no direction known: BCAS2 [HINT, IntAct, Lit-BM-17; PMID 20176811, 28076346, 28502770, 29301961, 29360106, 29361316, 30705154, 30728453, 33007253, 33961781, 35271311, 35705093, 36867703, 37165190, 22365833, 21536736]; CDC40 [HINT, IntAct, Lit-BM-17; PMID 29301961, 33961781, 22365833]; CDC5L [HINT, IntAct, Lit-BM-17; PMID 19633697, 20176811, 20467437, 20595234, 28076346, 28502770, 29301961, 29360106, 30705154, 30728453, 33007253, 33961781, 35271311, 35705093, 36867703, 37165190, 11101529, 17276391]; EXOC7 [HINT, HPRD, Lit-BM-17, SPIKE; PMID 21639856, 16189514]; PLRG1 [HINT, IntAct, SPIKE; PMID 17353931, 33961781, 35271311, 36867703, 20176811, 17145710]; [this gene product] [HINT, Lit-BM-17; PMID 16332694, 19641227, 28076346, 28502770, 29301961, 29360106, 29361316, 30705154, 30728453, 33007253, 35705093, 36867703, 37165190, 20599946]; PRPF8 [HINT, IntAct, Lit-BM-17; PMID 33961781, 22365833]; PSMB4 [HINT, Lit-BM-17; PMID 15660529, 35271311]; RBM5 [HINT, IntAct, Lit-BM-17; PMID 22569250, 22365833]; YWHAG [DOMINO, HINT, IntAct, SPIKE; PMID 15324660, 17353931, 17145710]

Intercellular roles and location: intracellular

Target: PRPF19
Identifier: Q9UMS4
Protein name: Pre-mRNA-processing factor 19